GMP biosynthesis via salvage pathway in Vibrio vulnificus (strain YJ016)

Class: Purine metabolism

Sub-pathway: GMP from guanine
Step 1 of 1: Xanthine-guanine phosphoribosyltransferase, gene gpt (VV0855), UniProt Q7MN62, EC 2.4.2.-, 2.4.2.22
  guanine + 5-phospho-alpha-D-ribose 1-diphosphate => GMP + diphosphate [RHEA:25424]
  xanthine + 5-phospho-alpha-D-ribose 1-diphosphate => XMP + diphosphate [RHEA:10800]
  hypoxanthine + 5-phospho-alpha-D-ribose 1-diphosphate => IMP + diphosphate [RHEA:17973]
  Cofactors: Mg(2+)
  Location: Cell inner membrane; Peripheral membrane protein
  Evidence for the pathway: by sequence model
